Data on one enzyme class from the literature (BRENDA)

Bera, A.K.; Atanasova, V.; Robinson, H.; Eisenstein, E.; Coleman, J.P.; Pesci, E.C.; Parsons, J.F. Structure of PqsD, a Pseudomonas quinolone signal biosynthetic enzyme, in complex with anthranilate (2009), Biochemistry, 48, 8644-8655.
Organisms: Pseudomonas aeruginosa
Natural substrates and products: malonyl-CoA + 2-aminobenzoyl-CoA -> 2 CoA + 4-hydroxy-2(1H)-quinolone + CO2 (2-aminobenzoyl-CoA i.e. anthraniloyl-CoA; product: i.e. 2,4-dihydroxyquinoline)
Function: physiological function (PqsD is a quinolone signal biosynthetic enzyme)
Variants: C112A (the C112A mutant is inactive although it still reversibly binds anthraniloyl-CoA)
Subunits: homodimer (2 * 36000)
Molecular weight: 36000 Da (2 * 36000); 72800 Da (gel filtration, laser light scattering)
pH optimum: 7.5 (assay at)
Temperature optimum: 37 °C (assay at)
Crystal structure: sitting drop vapor diffusion method. Several crystal structures of the enzyme including that of the PqsD-anthranilate covalent intermediate and the inactive Cys112Ala active site mutant in complex with anthranilate
Cloning: overexpression in Escherichia coli

Steinbach, A.; Maurer, C.K.; Weidel, E.; Henn, C.; Brengel, C.; Hartmann, R.W.; Negri, M. Molecular basis of HHQ biosynthesis: molecular dynamics simulations, enzyme kinetic and surface plasmon resonance studies (2013), BMC Biophys., 6, 10.
Organisms: Pseudomonas aeruginosa
Natural substrates and products: malonyl-CoA + 2-aminobenzoyl-CoA -> 2 CoA + 4-hydroxy-2(1H)-quinolone + CO2 (2-aminobenzoyl-CoA i.e. anthraniloyl-CoA. The enzyme is involved in the biosynthesis of the Pseudomonas Quinolone Signal; product: i.e. 2,4-dihydroxyquinoline)
Substrates and products: 3-oxodecanoate + 2-aminobenzoyl-CoA -> CoA + 2-heptyl-4-hydroxyquinoline + CO2 + H2O; malonyl-CoA + 2-aminobenzoyl-CoA -> 2 CoA + 4-hydroxy-2(1H)-quinolone + CO2 (2-aminobenzoyl-CoA i.e. anthraniloyl-CoA. Ping-pong mechanism for PqsD with 2-aminobenzoyl-CoA as first substrate. Trajectory analysis of different PqsD complexes evidences ligand-dependent induced-fit motions affecting the modified 2-aminobenzoyl-CoA funnel access to the exposure of a secondary channel. A tunnel-network is formed in which Ser317 plays an important role by binding to both substrates; product: i.e. 2,4-dihydroxyquinoline)
KM: 0.875 mM for 2-aminobenzoyl-CoA (pH 7, 37°C); 1.3 mM for 3-oxodecanoate (pH 7, 37°C)
kcat: 0.0165 s-1 for 2-aminobenzoyl-CoA (pH 7, 37°C); 0.0165 s-1 for 3-oxodecanoate (pH 7, 37°C)
Variants: S317F (inactive mutant enzyme)
Cloning: expression in Escherichia coli

Pistorius, D.; Ullrich, A.; Lucas, S.; Hartmann, R.W.; Kazmaier, U.; Müller, R. Biosynthesis of 2-Alkyl-4(1H)-quinolones in Pseudomonas aeruginosa: potential for therapeutic interference with pathogenicity (2011), Chembiochem, 12, 850-853.
Organisms: Pseudomonas aeruginosa
Natural substrates and products: malonyl-CoA + 2-aminobenzoyl-CoA -> 2 CoA + 4-hydroxy-2(1H)-quinolone + CO2 (the enzyme is involved in the biosynthesis of the signal molecules 2-heptyl-3-hydroxy-4(1H)-quinolone and 4-hydroxy-2(1H)-quinolone. These compounds are part of the quorum-sensing systems that is based on the production and release of small signaling molecules, called autoinducers, that increase in concentration as a function of cell density and activate corresponding transcriptional regulators after a threshold concentration has been reached)
Substrates and products: 3-oxodecanoate + 2-aminobenzoyl-CoA -> CoA + 2-heptyl-4(1H)-quinolone + CO2 + H2O; 3-oxodecanoyl-CoA + 2-aminobenzoyl-CoA -> 2 CoA + 2-heptyl-3-hydroxy-4(1H)-quinolone + CO2 (high concentrations and a longer incubation time is required in comparison to the free 3-oxodecanoic acid); 3-oxodecanoyl-N-acetylcysteamine + 2-aminobenzoyl-CoA -> N-acetylcysteamine + 2-heptyl-3-hydroxy-4(1H)-quinolone + CO2 (high concentrations and a longer incubation time is required in comparison to the free 3-oxodecanoic acid); 3-oxohexanoate + 2-aminobenzoyl-CoA -> CoA + 2-propyl-4(1H)-quinolone + CO2 + H2O; 3-oxopentanoate + 2-aminobenzoyl-CoA -> CoA + 2-ethyl-4(1H)-quinolone + CO2 + H2O; malonyl-CoA + 2-aminobenzoyl-CoA -> 2 CoA + 4-hydroxy-2(1H)-quinolone + CO2 (catalyzes the decarboxylative Claisen condensation with malonyl-CoA.)
Inhibitors (-): 2-(4-bromo-3-diethylsulfamoylbenzoylamino)benzoate; 2-[(2-phenoxybiphenyl-4-carbonyl)amino]benzoate
IC50: 0.035 mM for 2-[(2-phenoxybiphenyl-4-carbonyl)amino]benzoate (pH and temperature not specified in the publication); 0.065 mM for 2-(4-bromo-3-diethylsulfamoylbenzoylamino)benzoate (pH and temperature not specified in the publication)
KM: 0.0487 mM for malonyl-CoA (pH and temperature not specified in the publication); 0.599 mM for 2-aminobenzoyl-CoA (pH and temperature not specified in the publication)
kcat/KM: 0.014 mM-1 s-1 for 2-aminobenzoyl-CoA (pH and temperature not specified in the publication); 69 mM-1 s-1 for malonyl-CoA (pH and temperature not specified in the publication)
Molecular weight: 38440 Da (HPLC mass spectrometry)
Cloning: expression in Escherichia coli

Storz, M.P.; Maurer, C.K.; Zimmer, C.; Wagner, N.; Brengel, C.; de Jong, J.C.; Lucas, S.; Müsken, M.; Häussler, S.; Steinbach, A.; Hartmann, R.W. Validation of PqsD as an anti-biofilm target in Pseudomonas aeruginosa by development of small-molecule inhibitors (2012), J. Am. Chem. Soc., 134, 16143-16146.
Organisms: Pseudomonas aeruginosa
Natural substrates and products: malonyl-CoA + 2-aminobenzoyl-CoA -> 2 CoA + 4-hydroxy-2(1H)-quinolone + CO2 (2-aminobenzoyl-CoA i.e. anthraniloyl-CoA. PqsD is a key enzyme in the biosynthesis of the signal molecules 2-heptyl-4-hydroxyquinoline and 4-hydroxy-2(1H)-quinolone, that are involved in regulation of virulence factor production and biofilm formation; product: i.e. 2,4-dihydroxyquinoline)
Substrates and products: malonyl-CoA + 2-aminobenzoyl-CoA -> 2 CoA + 4-hydroxy-2(1H)-quinolone + CO2 (2-aminobenzoyl-CoA i.e. anthraniloyl-CoA; product: i.e. 2,4-dihydroxyquinoline)
Inhibitors (-): (2-nitrophenyl)(phenyl)methanol (0.05 mM, 99% inhibition); (2R)-2,4-dihydroxy-3,3-dimethyl-N-(3-[[4-(2-nitrophenyl)-4-oxobutyl]amino]-3-oxopropyl)butanamide (0.05 mM, 18% inhibition); (2R)-2,4-dihydroxy-N-(3-[[4-hydroxy-4-(2-nitrophenyl)butyl]amino]-3-oxopropyl)-3,3-dimethylbutanamide (0.05 mM, 95% inhibition); 1-benzyl-2-nitrobenzene (0.025 mM, 24% inhibition); 1-[methoxy(phenyl)methyl]-2-nitrobenzene (0.05 mM, 97% inhibition); 2-nitrophenyl phenyl sulfone (0.05 mM, 87% inhibition); identification of a class of PqsD inhibitors using a ligand-based approach. Simplification and rigidization leads to fragments with high ligand efficiencies. These small molecules repress HHQ and PQS production and biofilm formation in Pseudomonas aeruginosa. This validates PqsD as a target for the development of anti-infectives. No inhibition by 0.05 mM (3-[[4-(2-aminophenyl)-4-oxobutyl]amino]-3-oxopropyl)-2,4-dihydroxy-3,3-dimethylbutanamide, (2R)-N-(3-[[4-(2-aminophenyl)-4-hydroxybutyl]amino]-3-oxopropyl)-2,4-dihydroxy-3,3-dimethylbutanamide, (2-nitrophenyl)(phenyl)methanone, 1-(2-nitrophenyl)-1-phenylethanol and 2,2,2-trifluoro-1-(2-nitrophenyl)-1-phenylethanol; N-[2-[hydroxy(2-nitrophenyl)methyl]phenyl]acetamide (0.05 mM, 93% inhibition); N-[3-[hydroxy(2-nitrophenyl)methyl]phenyl]acetamide (0.05 mM, 99% inhibition); N-[4-(2-nitrophenyl)-4-oxobutyl]acetamide (0.05 mM, 98% inhibition); N-[4-hydroxy-4-(2-nitrophenyl)butyl]acetamide (0.05 mM, 99% inhibition); N-[4-[hydroxy(2-nitrophenyl)methyl]phenyl]acetamide (0.05 mM, 98% inhibition)
IC50: 3.2 mM for (2-nitrophenyl)(phenyl)methanol (pH and temperature not specified in the publication); 4.3 mM for N-[4-hydroxy-4-(2-nitrophenyl)butyl]acetamide (pH and temperature not specified in the publication); 4.3 mM for 1-[methoxy(phenyl)methyl]-2-nitrobenzene (pH and temperature not specified in the publication); 6.2 mM for N-[2-[hydroxy(2-nitrophenyl)methyl]phenyl]acetamide (pH and temperature not specified in the publication); 6.4 mM for N-[4-[hydroxy(2-nitrophenyl)methyl]phenyl]acetamide (pH and temperature not specified in the publication); 7.8 mM for N-[4-(2-nitrophenyl)-4-oxobutyl]acetamide (pH and temperature not specified in the publication); 7.9 mM for (2R)-2,4-dihydroxy-N-(3-[[4-hydroxy-4-(2-nitrophenyl)butyl]amino]-3-oxopropyl)-3,3-dimethylbutanamide (pH and temperature not specified in the publication); 9 mM for N-[3-[hydroxy(2-nitrophenyl)methyl]phenyl]acetamide (pH and temperature not specified in the publication); 14.8 mM for 2-nitrophenyl phenyl sulfone (pH and temperature not specified in the publication)

Zhang, Y.M.; Frank, M.W.; Zhu, K.; Mayasundari, A.; Rock, C.O. PqsD is responsible for the synthesis of 2,4-dihydroxyquinoline, an extracellular metabolite produced by Pseudomonas aeruginosa (2008), J. Biol. Chem., 283, 28788-28794.
Organisms: Pseudomonas aeruginosa
Natural substrates and products: malonyl-CoA + 2-aminobenzoyl-CoA -> 2 CoA + 4-hydroxy-2(1H)-quinolone + CO2 (the enzyme is involved in the biosynthesis of 2,4-dihydroxyquinoline. Pseudomonas aeruginosa is a Gram-negative opportunistic pathogen that is a highly interactive organism secreting a variety of chemical signals. One intercellular signaling system unique to Pseudomonas and Burkholderia species is the production of hydrophobic quinolines. These quinoline derivatives are 4-hydroxy-2-heptylquinoline, 3,4-dihydroxy-2-heptylquinoline, and 2,4-dihydroxyquinoline; product: i.e. 2,4-dihydroxyquinoline)
Substrates and products: malonyl-CoA + 2-aminobenzoyl-CoA -> 2 CoA + 4-hydroxy-2(1H)-quinolone + CO2 (first, the 2-aminobenzoyl moiety is transferred to the active-site Cys of PqsD to form a 2-aminobenzoyl-PqsD intermediate, which then condenses with either malonyl-CoA or malonyl-acyl carrier protein to produce 3-(2-aminophenyl)-3-oxopropanoyl-CoA. This short-lived intermediate undergoes an intramolecular rearrangement to form 2,4-dihydroxyquinoline; product: i.e. 2,4-dihydroxyquinoline); malonyl-[acyl-carrier protein] + 2-aminobenzoyl-CoA -> CoA + acyl-carrier protein + 4-hydroxy-2(1H)-quinolone + CO2 (first, the 2-aminobenzoyl moiety is transferred to the active-site Cys of PqsD to form a 2-aminobenzoyl-PqsD intermediate, which then condenses with either malonyl-CoA or malonyl-acyl carrier protein to produce 3-(2-aminophenyl)-3-oxopropanoyl-CoA. This short-lived intermediate undergoes an intramolecular rearrangement to form 2,4-dihydroxyquinoline; product: i.e. 2,4-dihydroxyquinoline); no activity with malonic acid or 2-hydroxybenzoate
KM: 0.018 mM for malonyl-[acyl-carrier protein] (pH 7.5, 37°C); 0.035 mM for 2-aminobenzoyl-CoA (pH 7.5, 37°C); 0.104 mM for malonyl-CoA (pH 7.5, 37°C)
Specific activity: 0.22 µmol/min/mg (pH 7.5, 37°C)
Function: physiological function (synthesis of 2,4-dihydroxyquinoline, an extracellular metabolite produced by Pseudomonas aeruginosa and secreted into growth medium in stationary phase. The enzyme is essential for Pseudomonas quinolone signal synthesis)
pH optimum: 7.5 (assay at)
Temperature optimum: 37 °C (assay at)
Cloning: 4-hydroxy-2(1H)-quinolone is produced by Escherichia coli coexpressing PqsA and PqsD

Weidel, E.; de Jong, J.C.; Brengel, C.; Storz, M.P., Braunshausen, A.; Negri, M.; Plaza, A.; Steinbach, A.; Müller, R.; Hartmann, R.W. Structure optimization of 2-benzamidobenzoic acids as PqsD inhibitors for Pseudomonas aeruginosa infections and elucidation of binding mode by SPR, STD NMR, and molecular docking (2013), J. Med. Chem., 56, 6146-6155.
Organisms: Pseudomonas aeruginosa
Substrates and products: 3-oxodecanoate + 2-aminobenzoyl-CoA -> CoA + 2-heptyl-4(1H)-quinolone + CO2 + H2O
Inhibitors (-): 2-([3-[benzyl(ethyl)sulfamoyl]benzoyl]amino)benzoic acid; 2-chloro-6-[[3-(diethylsulfamoyl)benzoyl]amino]benzoic acid; 2-[(3-sulfamoylbenzoyl)amino]benzoic acid; 2-[[3-(azepan-1-ylsulfonyl)benzoyl]amino]benzoic acid; 2-[[3-(diethylsulfamoyl)-4-ethylbenzoyl]amino]benzoic acid (0.05 mM, 39% inhibition); 2-[[3-(diethylsulfamoyl)-4-methylbenzoyl]amino]benzoic acid; 2-[[3-(diethylsulfamoyl)benzoyl]amino]-4-fluorobenzoic acid; 2-[[3-(diethylsulfamoyl)benzoyl]amino]-4-nitrobenzoic acid; 2-[[3-(diethylsulfamoyl)benzoyl]amino]-5-(trifluoromethyl)benzoic acid; 2-[[3-(diethylsulfamoyl)benzoyl]amino]-5-fluorobenzoic acid; 2-[[3-(diethylsulfamoyl)benzoyl]amino]-5-methylbenzoic acid; 2-[[3-(diethylsulfamoyl)benzoyl]amino]-5-nitrobenzoic acid; 2-[[3-(diethylsulfamoyl)benzoyl]amino]-6-fluorobenzoic acid; 2-[[3-(diethylsulfamoyl)benzoyl]amino]-6-hydroxybenzoic acid; 2-[[3-(diethylsulfamoyl)benzoyl]amino]-6-methoxybenzoic acid (0.05 mM, 44% inhibition); 2-[[3-(diethylsulfamoyl)benzoyl]amino]benzoic acid; 2-[[3-(dimethylsulfamoyl)benzoyl]amino]benzoic acid (0.05 mM, 35% inhibition); 2-[[3-(dipropylsulfamoyl)benzoyl]amino]benzoic acid; 2-[[3-(morpholin-4-ylsulfonyl)benzoyl]amino]benzoic acid (0.05 mM, 16% inhibition); 2-[[3-(piperidin-1-ylsulfonyl)benzoyl]amino]benzoic acid; 2-[[3-(pyrrolidin-1-ylsulfonyl)benzoyl]amino]benzoic acid (0.05 mM, 47% inhibition); 2-[[4-bromo-3-(diethylsulfamoyl)benzoyl]amino]-5-fluorobenzoic acid; 2-[[4-bromo-3-(diethylsulfamoyl)benzoyl]amino]benzoic acid; 3'-carbamoyl-4-[[3-(diethylsulfamoyl)benzoyl]amino]biphenyl-3-carboxylic acid; 4'-carbamoyl-4-[[3-(diethylsulfamoyl)benzoyl]amino]biphenyl-3-carboxylic acid; 4-chloro-2-[[3-(diethylsulfamoyl)benzoyl]amino]benzoic acid; 4-[[3-(diethylsulfamoyl)benzoyl]amino]biphenyl-3,3'-dicarboxylic acid; 4-[[3-(diethylsulfamoyl)benzoyl]amino]biphenyl-3,4'-dicarboxylic acid; 4-[[3-(diethylsulfamoyl)benzoyl]amino]biphenyl-3-carboxylic acid; 5-bromo-2-[[3-(diethylcarbamoyl)benzoyl]amino]benzoic acid; 5-bromo-2-[[3-(diethylsulfamoyl)benzoyl]amino]benzoic acid; 5-bromo-2-[[4-(diethylsulfamoyl)benzoyl]amino]benzoic acid; 5-bromo-2-[[4-bromo-3-(diethylsulfamoyl)benzoyl]amino]benzoic acid; 5-cyano-2-[[3-(diethylsulfamoyl)benzoyl]amino]benzoic acid; optimization and characterization of 2-benzamidobenzoic acids as PqsD inhibitors. Structural modifications show that both the carboxylic acid ortho to the amide and 3'-sulfonamide are essential for binding. Introduction of substituents in the anthranilic part of the molecule results in compounds with IC50 values in the low micromolar range. This class of inhibitors does not bind into the active center of PqsD but in the ACoA channel, preventing the substrate from accessing the active site
IC50: 0.0012 mM for 2-[[3-(diethylsulfamoyl)benzoyl]amino]-6-hydroxybenzoic acid (pH and temperature not specified in the publication); 0.0015 mM for 4-[[3-(diethylsulfamoyl)benzoyl]amino]biphenyl-3,3'-dicarboxylic acid (pH and temperature not specified in the publication); 0.0019 mM for 4'-carbamoyl-4-[[3-(diethylsulfamoyl)benzoyl]amino]biphenyl-3-carboxylic acid (pH and temperature not specified in the publication); 0.0027 mM for 4-[[3-(diethylsulfamoyl)benzoyl]amino]biphenyl-3,4'-dicarboxylic acid (pH and temperature not specified in the publication); 0.003 mM for 4-[[3-(diethylsulfamoyl)benzoyl]amino]biphenyl-3-carboxylic acid (pH and temperature not specified in the publication); 0.0038 mM for 5-bromo-2-[[4-bromo-3-(diethylsulfamoyl)benzoyl]amino]benzoic acid (pH and temperature not specified in the publication); 0.0038 mM for 3'-carbamoyl-4-[[3-(diethylsulfamoyl)benzoyl]amino]biphenyl-3-carboxylic acid (pH and temperature not specified in the publication); 0.0054 mM for 2-[[3-(dipropylsulfamoyl)benzoyl]amino]benzoic acid (pH and temperature not specified in the publication); 0.0063 mM for 2-[[3-(diethylsulfamoyl)benzoyl]amino]-4-nitrobenzoic acid (pH and temperature not specified in the publication); 0.0066 mM for 2-[[4-bromo-3-(diethylsulfamoyl)benzoyl]amino]-5-fluorobenzoic acid (pH and temperature not specified in the publication); 0.0069 mM for 2-[[4-bromo-3-(diethylsulfamoyl)benzoyl]amino]benzoic acid (pH and temperature not specified in the publication); 0.008 mM for 2-[[3-(diethylsulfamoyl)benzoyl]amino]-4-fluorobenzoic acid (pH and temperature not specified in the publication); 0.0089 mM for 2-[[3-(diethylsulfamoyl)benzoyl]amino]-5-nitrobenzoic acid (pH and temperature not specified in the publication); 0.009 mM for 5-bromo-2-[[3-(diethylsulfamoyl)benzoyl]amino]benzoic acid (pH and temperature not specified in the publication); 0.0094 mM for 4-chloro-2-[[3-(diethylsulfamoyl)benzoyl]amino]benzoic acid (pH and temperature not specified in the publication); 0.0114 mM for 2-[[3-(diethylsulfamoyl)benzoyl]amino]-5-fluorobenzoic acid (pH and temperature not specified in the publication); 0.0124 mM for 2-[[3-(diethylsulfamoyl)benzoyl]amino]-5-(trifluoromethyl)benzoic acid (pH and temperature not specified in the publication); 0.013 mM for 5-bromo-2-[[4-(diethylsulfamoyl)benzoyl]amino]benzoic acid (pH and temperature not specified in the publication); 0.0144 mM for 2-[[3-(piperidin-1-ylsulfonyl)benzoyl]amino]benzoic acid (pH and temperature not specified in the publication); 0.0148 mM for 2-[[3-(azepan-1-ylsulfonyl)benzoyl]amino]benzoic acid (pH and temperature not specified in the publication); 0.0165 mM for 2-([3-[benzyl(ethyl)sulfamoyl]benzoyl]amino)benzoic acid (pH and temperature not specified in the publication); 0.0184 mM for 2-[[3-(diethylsulfamoyl)benzoyl]amino]-5-methylbenzoic acid (pH and temperature not specified in the publication); 0.0198 mM for 2-[[3-(diethylsulfamoyl)benzoyl]amino]benzoic acid (pH and temperature not specified in the publication); 0.025 mM for 2-[[3-(diethylsulfamoyl)benzoyl]amino]-6-fluorobenzoic acid (pH and temperature not specified in the publication); 0.0255 mM for 5-bromo-2-[[3-(diethylcarbamoyl)benzoyl]amino]benzoic acid (pH and temperature not specified in the publication); 0.026 mM for 5-cyano-2-[[3-(diethylsulfamoyl)benzoyl]amino]benzoic acid (pH and temperature not specified in the publication); 0.0273 mM for 2-[[3-(diethylsulfamoyl)-4-methylbenzoyl]amino]benzoic acid (pH and temperature not specified in the publication); 0.039 mM for 2-chloro-6-[[3-(diethylsulfamoyl)benzoyl]amino]benzoic acid (pH and temperature not specified in the publication); 0.044 mM for 2-[(3-sulfamoylbenzoyl)amino]benzoic acid (pH and temperature not specified in the publication)
Variants: C112A (binding behavior towards inhibitors is different from wild-type enzyme); H257F (binding behavior towards inhibitors is different from wild-type enzyme); S317F (binding behavior towards inhibitors is different from wild-type enzyme)
Cloning: expression in Escherichia coli

Storz, M.P.; Brengel, C.; Weidel, E.; Hoffmann, M.; Hollemeyer, K.; Steinbach, A.; Mueller, R.; Empting, M.; Hartmann, R.W. Biochemical and biophysical analysis of a chiral PqsD inhibitor revealing tight-binding behavior and enantiomers with contrary thermodynamic signatures (2013), ACS Chem. Biol., 8, 2794-2801.
Organisms: Pseudomonas aeruginosa
Inhibitors (-): (S)-(2-nitrophenyl)(phenyl)methanol (most active compound of the series, capable of reducing the HHQ and PQS levels as well as the biofilm volume in Pseudomonas aeruginosa PA14 without affecting cell viability. The (S)-enantiomer has a pronounced entropic binding profile. Docking results show a short hydrogen bond between NO2 and NH of Ser317. The hydroxyl group is involved in different interactions, either facing toward Asn287 or His256/Cys112)
IC50: 0.0032 mM for (S)-(2-nitrophenyl)(phenyl)methanol (pH not specified in the publication, temperature not specified in the publication)
Variants: C112S (about 8% of wild-type activtiy); H257F (inactive); S317A (activity similar to wild-type)

Dulcey, C.E.; Dekimpe, V.; Fauvelle, D.A.; Milot, S.; Groleau, M.C.; Doucet, N.; Rahme, L.G.; Lepine, F.; Deziel, E. The end of an old hypothesis: the Pseudomonas signaling molecules 4-hydroxy-2-alkylquinolines derive from fatty acids, not 3-ketofatty acids (2013), Chem. Biol., 20, 1481-1491.
Organisms: Pseudomonas aeruginosa, Pseudomonas aeruginosa UCBPP-PA14
Function: physiological function (4-hydroxy-2-alkylquinoline biosynthesis, which requires the PqsABCD enzymes, proceeds by a two-step pathway: PqsD mediates the synthesis of 2-aminobenzoylacetate from anthraniloyl-coenzyme A and malonyl-coenzyme A, then the decarboxylating coupling of 2-aminobenzoylacetate to an octanoate group linked to PqsC produces 4-hydroxy-2-heptylquinoline, the direct precursor of 3,4-dihydroxy-2-heptylquinoline. PqsB is tightly associated with PqsC and required for the second step. None of the pqsA-, pqsB-, pqsC-, and pqs- mutants produces measurable amounts of 4-hydroxy-2-alkylquinolines) [Pseudomonas aeruginosa]

Hinsberger, S.; de Jong, J.C.; Groh, M.; Haupenthal, J.; Hartmann, R.W. Benzamidobenzoic acids as potent PqsD inhibitors for the treatment of Pseudomonas aeruginosa infections (2014), Eur. J. Med. Chem., 76, 343-351.
Organisms: Pseudomonas aeruginosa
Inhibitors (-): N-(2-chloro-6-methylphenyl)biphenyl-4-carboxamide strong inhibition of enzyme, without inhibition of RNA polymerase
IC50 (mM): 0.0062 pH not specified in the publication, temperature not specified in the publication N-(2-chloro-6-methylphenyl)biphenyl-4-carboxamide

Allegretta, G.; Weidel, E.; Empting, M.; Hartmann, R.W. Catechol-based substrates of chalcone synthase as a scaffold for novel inhibitors of PqsD (2015), Eur. J. Med. Chem., 90, 351-359.
Organisms: Pseudomonas aeruginosa
Inhibitors (-): 3-(3,4-dihydroxyphenyl)-N-methylpropanamide (potent inhibitor, completely inactive in the cell-based assay); benzyl 3-(3,4-dihydroxyphenyl)propanoate; methyl 3-(3,4-dihydroxyphenyl)propanoate (potent inhibitor); evaluation of selected substrates of the Medicago sativa chalcone synthase CHS2 as potential inhibitors of PqsD. Catechol derivatives possessing an ester moiety are able to reduce the production of 2-heptyl-4(1H)-quinolone in the bacterial cultures without affecting cellular growth
IC50: 0.0059 mM for benzyl 3-(3,4-dihydroxyphenyl)propanoate (pH not specified in the publication, temperature not specified in the publication); 0.02 mM for methyl 3-(3,4-dihydroxyphenyl)propanoate (pH not specified in the publication, temperature not specified in the publication); 0.023 mM for 3-(3,4-dihydroxyphenyl)-N-methylpropanamide (pH not specified in the publication, temperature not specified in the publication)

Hutter, M.C.; Brengel, C.; Negri, M.; Henn, C.; Zimmer, C.; Hartmann, R.W.; Empting, M.; Steinbach, A. Mechanistic details for anthraniloyl transfer in PqsD: the initial step in HHQ biosynthesis (2014), J. Mol. Model., 20, 2255.
Organisms: Pseudomonas aeruginosa
Variants: C112A (inactive); C112S (about 20% of wild-type activity); H257F (inactive); N287A (inactive, anthraniloyl remains covalently bound to C112, further supporting that N87 does not take part in the cleavage of anthraniloyl-CoA)
Crystal structure: molecular dynamics simulations suggest a nucleophilic attack of the deprotonated sulfur of Cys112 at the carbonyl carbon of ACoA and a switch in the protonation pattern of His257 whereby Ndelta is protonated and the proton of Nepsilon is shifted to the sulfur of CoA during the reaction. In the N287A mutant anthraniloyl remains covalently bound to C112, further supporting that N87 does not take part in the cleavage of anthraniloyl-CoA

Storz, M.P.; Allegretta, G.; Kirsch, B.; Empting, M.; Hartmann, R.W. From in vitro to in cellulo: structure-activity relationship of (2-nitrophenyl)methanol derivatives as inhibitors of PqsD in Pseudomonas aeruginosa (2014), Org. Biomol. Chem., 12, 6094-6104.
Organisms: Pseudomonas aeruginosa
Inhibitors (-): (2-nitrophenyl)(thiophen-3-yl)methanol (inhibitor shows almost no time-dependency of PqsD inhibition); 1-(2-nitrophenyl)propan-1-ol (best inhibitor in the cellular test)
IC50: 0.0011 mM for 1-(2-nitrophenyl)propan-1-ol (pH not specified in the publication, temperature not specified in the publication); 0.0059 mM for (2-nitrophenyl)(thiophen-3-yl)methanol (pH not specified in the publication, temperature not specified in the publication)

Drees, S.; Li, C.; Prasetya, F.; Saleem, M.; Dreveny, I.; Williams, P.; Hennecke, U.; Emsley, J.; Fetzner, S. PqsBC, a condensing enzyme in the biosynthesis of the pseudomonas aeruginosa quinolone signal Crystal structure, inhibition, and reaction mechanism (2016), J. Biol. Chem., 291, 6610-6624 .
Organisms: Pseudomonas aeruginosa, Pseudomonas aeruginosa ATCC 15692
Natural substrates and products: octanoyl-CoA + (2-aminobenzoyl)acetate -> 2-heptyl-4-quinolone + CoA + CO2 + H2O [Pseudomonas aeruginosa, Pseudomonas aeruginosa ATCC 15692]
Function: metabolism (PqsBC, a key enzyme in the biosynthesis of the quorum-sensing signal molecules 2-heptyl-4(1H)-quinolone and Pseudomonas quinolone signal) [Pseudomonas aeruginosa]
Subunits: heterodimer [Pseudomonas aeruginosa]
Crystal structure: sitting drop vapor diffusion method, PqsBC(C129A) crystallized in space group P2(1)2(1)2(1) and the structure is determined to 2 A resolution, revealing that PqsB and PqsC have a pseudo-2-fold symmetry [Pseudomonas aeruginosa]
Cloning: the pqsB and pqsC genes of are cloned into plasmid pET28b and expresssed in Escherichia coli Rosetta2(DE3) [Pseudomonas aeruginosa]
Application: drug development (the enzyme PqsBC is a potential drug target) [Pseudomonas aeruginosa]

Enzyme: EC 2.3.1.230: 2-heptyl-4(1H)-quinolone synthase.
Synonyms: 2,4-dihydroxyquinoline synthase, PqsBC, PqsD, PsqD
BRENDA pathways: tryptophan metabolism
MetaCyc pathways: 2-heptyl-3-hydroxy-4(1H)-quinolone biosynthesis
Bera 2009, Protein: pqsD (P20582)
Bera 2009, Names used: PqsD
Zhang 2008, Names used: 2,4-dihydroxyquinoline synthase; PqsD
Storz 2013, Protein: A0A0H2Z7U1 (cf. EC 2.3.1.180)
Dulcey 2013, Protein: A0A0H2Z7U1 (cf. EC 2.3.1.180) [Pseudomonas aeruginosa, Pseudomonas aeruginosa UCBPP-PA14]
Dulcey 2013, Names used: PqsD [Pseudomonas aeruginosa]
Hinsberger 2014, Protein: pqsD (P20582)
Allegretta 2015, Protein: pqsD (P20582)
Hutter 2014, Protein: pqsD (P20582)
Hutter 2014, Names used: PsqD
Storz 2014, Protein: pqsD (P20582)
Drees 2016, Protein: pqsB (Q9I4X2), pqsC (Q9I4X1) (Q9I4X2: 2-heptyl-4(1H)-quinolone synthase subunit PqsB, Q9I4X1: 2-heptyl-4(1H)-quinolone synthase subunit PqsC) [Pseudomonas aeruginosa, Pseudomonas aeruginosa ATCC 15692]
Drees 2016, Names used: PqsBC [Pseudomonas aeruginosa]